ANKRD49 (ankyrin repeat domain 49)
Homo sapiens, CollecTRI2

Regulator class: candidate transcription cofactor
Content: signed links from curated resources and from text mining of abstracts (ExTRI2); counts in brackets are statements of an increase or a decrease

Activated targets (3):
- MMP2 (matrix metallopeptidase 2): ExTRI2 (2 up, 0 down); PMID 37964204, 35775112
- HBG1 (hemoglobin subunit gamma 1): ExTRI2; PMID 16131492
- MMP9 (matrix metallopeptidase 9): ExTRI2 (2 up, 0 down); PMID 37964204, 35775112

Targets with no sign in the literature, given a positive sign by the database's default rules (1):
- EIF2A (eukaryotic translation initiation factor 2A): ExTRI2; PMID 28694302
